Organism: Saccharomyces cerevisiae S288C
Source: YHTP2008, clusters from affinity purification and mass spectrometry

Subunits:
1. SPE3
2. SPE4

Complex: High-throughput cluster 340